azasetron
Type: synthetic organic, approved drug

Targets:
1. 5-HT3A [HTR3A] (antagonist; pKi 8.5; human; PMID 11489465)
2. 5-HT3AB [HTR3A|HTR3B] (antagonist; pKi 8.4; human; PMID 11489465)